MNXR166353: protein-glutamate O-methyltransferase

Reaction: L-glutamyl-[protein] + S-adenosyl-L-methionine = [protein]-L-glutamate 5-O-methyl ester + S-adenosyl-L-homocysteine
Not balanced or not checked.
Compounds:
- L-glutamyl-[protein] (MNXM1089969; rheaG:10208)
- S-adenosyl-L-methionine (MNXM1363767; chebi:59789), C15H23N6O5S, charge 1, SMILES C[S+](CC[C@H]([NH3+])C(=O)[O-])C[C@H]1O[C@@H](N2C=NC3=C2N=CN=C3N)[C@H](O)[C@@H]1O
- [protein]-L-glutamate 5-O-methyl ester (MNXM1090042; rheaG:10311)
- S-adenosyl-L-homocysteine (MNXM1102167; chebi:57856), C14H20N6O5S, charge 0, SMILES NC1=NC=NC2=C1N=CN2[C@@H]1O[C@H](CSCC[C@H]([NH3+])C(=O)[O-])[C@@H](O)[C@H]1O
EC numbers: 2.1.1.80 (protein-glutamate O-methyltransferase)

The same reaction in each source database:
- Rhea 24452: L-glutamyl-[protein] + S-adenosyl-L-methionine = [protein]-L-glutamate 5-O-methyl ester + S-adenosyl-L-homocysteine
